Regulon: HTCS_Rgu-1 regulon
Species: Bacteroides thetaiotaomicron VPI-5482
Database: RegPrecise 3
Biological process: Rhamnogalacturonides utilization
Effector: Rhamogalacturonate oligosaccharides; Galacturonate oligosaccharides
Regulator family: [Other]
Regulator locus tag: BT4111, BT4124
Regulog: HTCS_Rgu-1 - Bacteroidaceae
Regulator type: Transcription factor
Regulation mode: activator
Size: 16 genes in 5 operons
Method: comparative genomics reconstruction; positions are relative to the first gene's start codon

Regulated operons:
- rhiN-rgaE-pemB. Site: CAAAAAATACAC-(9)-TAAAAAATCCCA at -105 (score 9.1). Genes: rhiN (BT4108): Rhamnogalacturonyl hydrolase (EC 3.2.1.172); rgaE (BT4109): Rhamnogalacturonan acetylesterase (EC 3.1.1.86); pemB (BT4110): Pectinesterase (EC 3.1.1.11).
- pehX1-GH88-xylB. Site: CAAAAAATACAC-(9)-CAATAACTCCAC at -265 (score 9). Genes: pehX1 (BT4187): Polygalacturonase (EC 3.2.1.15 ); GH88 (BT4186): Glycosyl hydrolase, family 88; xylB (BT4185): xylosidase/arabinosidase.
- plyC2-BT4120-susC_Rgu-2-susD_Rgu-2-pehX1. Site: AAAATAGTGCAC-(9)-CAAAAAGTCCCC at -221 (score 8.3). Genes: plyC2 (BT4119): Pectate lyase C; BT4120: Predicted pectin lyase; susC_Rgu-2 (BT4121): TonB-dependent outer membrane transporter of rhamnogalacturonan oligosaccharides; susD_Rgu-2 (BT4122): Outer membrane polysaccharide binding protein for rhamnogalacturonan oligosaccharides; pehX1 (BT4123): Polygalacturonase (EC 3.2.1.15 ).
- plyC1-plyC1. Site: CAAAAAATACAA-(9)-CAAATATTGCAC at -119 (score 9.8). Genes: plyC1 (BT4116): Pectate lyase C; plyC1 (BT4115): Pectate lyase C.
- susC_Rgu-1-susD_Rgu-1-BT4112. Site: CAAAAAATACTA-(9)-CAAATATTACAC at -127 (score 9.4). Genes: susC_Rgu-1 (BT4114): TonB-dependent outer membrane transporter of rhamnogalacturonan oligosaccharides; susD_Rgu-1 (BT4113): Outer membrane polysaccharide binding protein for rhamnogalacturonan oligomers; BT4112: Predicted pectin lyase.
